Text mining of the figure suggests these Homo sapiens genes: CGAS, OPA1, IRF3

Caption: The molecular mechanism and treatment strategy of heart failure caused by mitochondrial DNA mutation. mtDNA mutations mainly include point mutations and large fragment deletions, which are characterized by different levels of heterogeneity. Once the heterogeneity level exceeds the critical threshold, these mutations will destroy the mitochondrial homeostasis, eventually leading to myocardial cell dysfunction. In terms of mechanism, impaired ETC activity will lead to a decrease in ATP generation, accompanied by excessive production of ROS and oxidative damage of mtDNA, thus forming a vicious circle. Concurrently, mitochondrial structural and dynamic abnormalities—including cristae disorganization, OPA1 instability, excessive DRP1-mediated fission, impaired fusion, disrupted mitochondria–associated membranes (MAMs), and defective mitophagy—further exacerbate mitochondrial dysfunction. Mitochondrial membrane damage will promote the release of mitochondrial DNA into cytoplasmic sols, thus activating the cGAS-STING signaling pathway and the production of downstream NF-κB/IRF3-mediated pro-inflammatory cytokines (including IL-1β and TNF-α). This chronic aseptic inflammatory reaction will exacerbate heart remodeling, leading to myocardial cell hypertrophy and fibrosis, and in the late stage, resulting in apoptosis, eventually producing a variety of heart failure phenotypes, including hypertrophic cardiomyopathy (HCM), dilated cardiomyopathy (DCM) and ejection fraction retention heart failure (HFpEF) and reduced ejection fraction heart failure (HFrEF). It also focuses on the potential treatment intervention points for mitochondrial DNA stability, mitochondrial dynamics, oxidative stress, immune signal transduction and mitochondrial substitution strategies
Paper: Pathogenic role of mitochondrial DNA mutations in heart failure: clinical features, mechanisms, and therapeutic prospects. Mingyang Ni, et al. Front Cardiovasc Med. 2026 Apr 01;13(NA). PMC13079039, F2
Pathway figure: Molecular mechanism and treatment strategy of heart failure caused by mitochondrial DNA mutation
